Direct immunomodulatory function of TDEs on CD8+ T cells
Extracellular vesicle-mediated communication between CD8+ cytotoxic T cells and tumor cells. Zeyu Huang, et al. Front Immunol. 2024;15(NA). PMC10982391, F1

Direct immunomodulatory function of TDEs on CD8+ T cells. TDEs exert regulatory control over CD8+ T cells through their cargo and surface molecules. These surface molecules, including PD-L1, FasL, TRAIL, PS, and NKG2DL, directly interact with cognate ligands or receptors, impeding the activation and cytotoxicity of CD8+ T cells while promoting apoptosis. In addition, TDEs indirectly modulate CD8+ T cell function by influencing molecules like CD39 and CD73, which convert ATP into adenosine, thereby suppressing the cytotoxic abilities of CD8+ T cells. ICAM-1, through its interaction with LFA-1, promotes the adhesion of TDEs and CD8+ T cells. Additionally, TβRII induces CD8+ T cell exhaustion by activating the TGF-β signaling pathway. Simultaneously, the cargo enclosed within TDEs also holds significant importance in immune regulation. The TDEs contained miRNAs, circRNAs, and proteins function by suppressing the proliferation (e.g., miR-24-3p, ARG1, etc.), differentiation (e.g., miR-891a, miR-106a-5p, etc.), activation (e.g., miR-3187-3p, etc.), and cytotoxicity (e.g., HLA-G, etc.) of CD8+ T cells, while facilitating cellular exhaustion (e.g., circUSP7, OGT, etc.). As a result, they effectively undermine the anti-tumor effects of CD8+ T cells. TDEs, tumor-derived extracellular vesicles; PD-L1, programmed cell death ligand-1; FasL, Fas ligand; TRAIL, tumor necrosis factor-related apoptosis-inducing ligand; ICAM-1, intercellular adhesion molecule-1; TβRII, TGF-β type II receptor; PS, phosphatidylserine; NKG2DL, NKG2D ligand; PD-1, programmed cell death protein 1; LFA-1, lymphocyte function-associated antigen-1; TCR, T cell receptor; OGT, O-GlcNAc transferase; ARG1, arginase-1; HLA-G, human leukocyte antigen-G

Text mining of the figure suggests these Homo sapiens genes: MIR891A, FAS, OGT, ARG1, HLA-G, BMI1, SMAD3, ICAM1
